Organism: Homo sapiens

Regulation collected from pathway and interaction resources:
- PRKCA (Protein kinase C alpha type) activates [this gene product] [PhosphoSite, REACH, SIGNOR, Sparser; PMID 30419043, 32608477]
- PAX4 (Paired box protein Pax-4) represses transcription of [this gene product] [ExTRI, GOA, NTNU.Curated; PMID 15930104, 23244389]
- DLX2 (Homeobox protein DLX-2) induces transcription of [this gene product] [SIGNOR; PMID 18923043]
- Phosphorylation at Ser174 by PRKCA [PhosphoSite, REACH, SIGNOR, Sparser; PMID 30419043, 32608477]

Intercellular roles and location: intracellular

Target: ARX
Identifier: Q96QS3
Protein name: Homeobox protein ARX